# GDNF family receptor alpha-like
KEGG ortholog K24156
Symbol: GFRAL

Functional classification:
  KEGG Orthology (KO) > Brite Hierarchies > Protein families: genetic information processing > Membrane trafficking
  Membrane trafficking > Endocytosis > Clathrin-mediated endocytosis > Receptor tyrosine kinase (RTK) adaptor proteins

Genes in model organisms:
  Homo sapiens (human): GFRAL
  Mus musculus (house mouse): Gfral
  Rattus norvegicus (rat): Gfral
  Danio rerio (zebrafish): gfral

Cross-references:
  GO: 0016167 0030971

References:
  Mullican SE et al. GFRAL is the receptor for GDF15 and the ligand promotes weight loss in mice and nonhuman primates. Nat Med 23:1150-1157 (2017) PMID:28846097
